Visual behavior enabled by shank3a and ahank3b Drer
GO-CAM causal activity model. Organism: Danio rerio.

Activities:
1. activity of shank3a [genetic interaction: PMID 37868296]
   is causally upstream of or within visual behavior [genetic interaction: PMID 37868296]
2. activity of shank3b [genetic interaction: PMID 37868296]
   is causally upstream of or within visual behavior [genetic interaction: PMID 37868296]
3. activity of shank3a [genetic interaction: PMID 37868296]
   is causally upstream of or within swimming behavior [genetic interaction: PMID 37868296]
4. activity of shank3b [genetic interaction: PMID 37868296]
   is causally upstream of or within swimming behavior [genetic interaction: PMID 37868296]
Other statements:
- molecular_function
- shank3a
- shank3b
- swimming behavior
- visual behavior

Gene products: shank3a, shank3b